UBN1 (Homo sapiens): relations recorded in Comparative Toxicogenomics Database

UBN1 is affected by 2-methylcholine [PMID 21179406]; 2-palmitoylglycerol [PMID 37199045]; Aflatoxin B2 alpha [PMID 30157460]; Aroclor 1254 [PMID 16934159]; Arsenic [PMID 32525701]; CH-223191 [PMID 28655636]; Delta(9)-tetrahydrocannabinol [PMID 16597638, 30283037]; FR900359 [PMID 37730182]; Lactic Acid [PMID 30851411]; N(alpha)-methyl-L-tryptophan [PMID 31054353]; Selenium [PMID 19244175]; Vitamin E [PMID 19244175]; acrolein [PMID 32699268]; aflatoxin B1 [PMID 22100608]; alpha-pinene [PMID 32699268]; aristolochic acid A [PMID 33212167]; cobalt dichloride [PMID 19376846]; ozone [PMID 32699268, 35430440]; paracetamol [PMID 29067470, 33387578]; testosterone enanthate [PMID 17440010]; thimerosal [PMID 27188386]; urethane [PMID 28818685]; valproic acid [PMID 29154799]; volatile organic compound [PMID 32699268]; vorinostat [PMID 27188386].